Regulon: PrpR regulon
Species: Shewanella sp MR-7
Database: RegPrecise 3
Biological process: Methylcitrate utilization
Effector: 2-methylcitrate
Regulator family: GntR/Others
Regulator locus tag: Shewmr7_0316
Regulog: PrpR - Shewanellaceae
Regulator type: Transcription factor
Regulation mode: repressor
Size: 5 genes in 1 operons
Method: comparative genomics reconstruction; positions are relative to the first gene's start codon

Regulated operons:
Operon prpR-prpB-prpC-acnD-prpF
  Sites: ATTGTCGACAAT at -209 (score 5.9); ATTGTTGACAAT at -77 (score 5.2); ATTGTCGACAAT at -38 (score 5.9)
  prpR (Shewmr7_0316): Propionate catabolism operon transcriptional regulator of GntR family
  prpB (Shewmr7_0315): Methylisocitrate lyase (EC 4.1.3.30)
  prpC (Shewmr7_0314): 2-methylcitrate synthase (EC 2.3.3.5)
  acnD (Shewmr7_0313): Aconitate hydratase, predicted 2-methylcitrate dehydratase FeS dependent (EC 4.2.1.79)
  prpF (Shewmr7_0312): Aconitase accessory protein PrpF
